Text mining of the figure suggests these Homo sapiens genes: FAS, FADD, CASP8, PDK1, EGFR, TRPV1, BAX, CASP3, CASP9, ATF4

Caption: Proposed model of the mechanisms of action of female M. pomifera on ER-positive MCF-7 and T47D breast cancer cells. Similar to the mechanisms of action of male plant extract, M. pomifera female extract also (1) activates TRPV1, and initiates (1a) mitochondrial intrinsic, (1b) extrinsic, (1c) ERK-dependent, and (1d) ER-stress-mediated apoptosis. (1e) In addition, female M. pomifera extract downregulates the PI3K-AKT signaling pathway. It may be that plant extracts activate the FAS/FADD pathway directly (2)
Paper: TRPV1-Dependent Antiproliferative Activity of Dioecious Maclura pomifera Extracts in Estrogen Receptor-Positive Breast Cancer Cell Lines Involves Multiple Apoptotic Pathways. Mafia Mahabub Rumpa, et al. Int J Mol Sci. 2024 May;25(10). PMC11120667, F12
Pathway figure: Proposed model of the mechanisms of action of female M
